Relations of Homo sapiens RBM46 in Comparative Toxicogenomics Database, through Pathway Commons

RBM46 is affected by aflatoxin B1 [PMID 30157460]; aristolochic acid A [PMID 33212167]; benzo[a]pyrene [PMID 22316170, 27901495, 30157460]; valproic acid [PMID 29154799].